MNXR186644: salutaridinol 7-O-acetyltransferase

Reaction: acetyl-CoA + salutaridinol = CoA
Not balanced or not checked.
Compounds:
- acetyl-CoA (MNXM1104266; chebi:57288), C23H34N7O17P3S, charge -4, SMILES CC(=O)SCCNC(=O)CCNC(=O)[C@H](O)C(C)(C)COP(=O)([O-])OP(=O)([O-])OC[C@H]1O[C@@H](N2C=NC3=C2N=CN=C3N)[C@H](O)[C@@H]1OP(=O)([O-])[O-]
- salutaridinol (MNXM732799; metacycM:SALUTARIDINOL), C19H24NO4, charge 1, SMILES COC1=CC=C2C[C@@H]3C4=C[C@H](O)C(OC)=C[C@]4(CC[NH+]3C)C2=C1O
- CoA (MNXM727276; chebi:57287), C21H32N7O16P3S, charge -4, SMILES CC(C)(COP(=O)([O-])OP(=O)([O-])OC[C@H]1O[C@@H](N2C=NC3=C2N=CN=C3N)[C@H](O)[C@@H]1OP(=O)([O-])[O-])[C@@H](O)C(=O)NCCC(=O)NCCS
EC numbers: 2.3.1.150 (salutaridinol 7-O-acetyltransferase)

The same reaction in each source database:
- ModelSEED rxn46022: Acetyl-CoA + Salutaridinol = CoA
